Type: synthetic organic

Targets:
- protein phosphatase, Mg2+/Mn2+ dependent 1D [PPM1D] (allosteric modulator, inhibition; pIC50 7.1; human; PMID 26358280)
- protein phosphatase, Mg2+/Mn2+ dependent 1D [PPM1D] (allosteric modulator, inhibition, selective; pIC50 7.9; human; PMID 24390428)

Ligand: GSK2830371